Simplified scheme of putative role, function, and involvement of VEGF, PlGF, and IGFBP-3 in signaling pathways described in angiogenesis and tumor growth
Occurrence of Fibrotic Tumor Vessels in Grade I Meningiomas Is Strongly Associated with Vessel Density, Expression of VEGF, PlGF, IGFBP-3 and Tumor Recurrence. Katharina Hess, et al. Cancers (Basel). 2020 Oct;12(10):3075. PMC7593950, F5

Simplified scheme of putative role, function, and involvement of VEGF, PlGF, and IGFBP-3 in signaling pathways described in angiogenesis and tumor growth. The downstream signaling pathway of the VEGF receptor (VEGFR), including adaptor proteins son of sevenless (SOS), growth receptor bound (Grb) 2, and Src homology 2 domain, can be activated by the ligands VEGF and PlGF. The activation of the mitogen-activated protein kinase (MAPK) signaling pathway via cell division control protein 42 homologous (Cdc42), mitogen-activated protein kinase 3/6 (MKK3/6), p38 mitogen-activated protein kinase (p38/MAPK), and MAP kinase-activated protein kinase 2/3 (MAPKAPK 2/3) triggers actin reorganization via heat shock protein 27 (HSP27), which promotes migration of endothelial cells. The activation of focal adhesion kinase (FAK) results in a cytoskeletal rearrangement by modulating the adhesion protein paxillin. The cleavage of inositol-1,4,5-trisphosphate (IP3) by PLCγ (phospholipases C γ) provokes the release of calcium (Ca2+), which contributes to vascular permeability via the release of prostaglandins (PG) and endothelial nitrogen monoxide synthase (NOS). PLCγ also leads via diacylglycerol (DAG) to the activation of the protein kinase C (PKC)-rapidly accelerated fibrosarcoma (Raf)-rat sarcoma (Ras)/mitogen-activated protein kinase (MEK)/extracellular-signal regulated kinases (ERK) pathway, which initiates DNA synthesis to promote endothelial cell proliferation. The phosphoinositide 3-kinase (PI3K)/protein kinase B (Akt)/mammalian target of rapamycin (mTOR) pathway plays a crucial role in cell proliferation and cell survival. PI3K can be activated by VEGFR and by IGFR. There is also a direct stimulation of FAK. IGFBP-3 can bind to 78-kDA glucose-regulated protein (GRP78). This binding can result in proapoptotic and prosurvival activity (based on [,,,,,,,,]).

Automatic matches of the figure's words to Homo sapiens gene names (unchecked): PIGF, IGFBP3, CDC42, PLCG1, MTOR
